Organism: Homo sapiens

Ligands in cell-cell communication lists:
- GPI (Glucose-6-phosphate isomerase): listed by NicheNet v1; predicted
- THBS4 (Thrombospondin-4): listed by NicheNet v1; predicted

Receptor: FKBP1B
Protein name: Peptidyl-prolyl cis-trans isomerase FKBP1B